Organism: Mus musculus

Ligands in cell-cell communication lists:
Col1a1 (Collagen alpha-1(I) chain): listed by CellChatDB v2, ConnectomeDB2025, LIANA mouse consensus, NicheNet v1; COLLAGEN signalling; ecm-receptor; KEGG: mmu04512; inferred from the human pair; PMID 10961879
Col1a2 (Collagen alpha-2(I) chain): listed by CellChatDB v2, ConnectomeDB2025, LIANA mouse consensus; COLLAGEN signalling; ecm-receptor; KEGG: mmu04512; inferred from the human pair; PMID 10961879
Col2a1 (Collagen alpha-1(II) chain): listed by CellChatDB v2, LIANA mouse consensus, NicheNet v1; COLLAGEN signalling; ecm-receptor; KEGG: mmu04512
Calm1 (Calmodulin-1): listed by Cain 2020, NicheNet v1; predicted
Col4a1 (Collagen alpha-1(IV) chain): listed by CellChatDB v2, LIANA mouse consensus; COLLAGEN signalling; ecm-receptor; KEGG: mmu04512
Col4a2 (Collagen alpha-2(IV) chain): listed by CellChatDB v2, LIANA mouse consensus; COLLAGEN signalling; ecm-receptor; KEGG: mmu04512
Col4a3 (Collagen alpha-3(IV) chain): listed by CellChatDB v2, LIANA mouse consensus; COLLAGEN signalling; ecm-receptor; KEGG: mmu04512
Col4a4 (Collagen alpha-4(IV) chain): listed by CellChatDB v2, LIANA mouse consensus; COLLAGEN signalling; ecm-receptor; KEGG: mmu04512
Col4a5 (Collagen alpha-5(IV) chain): listed by CellChatDB v2, LIANA mouse consensus; COLLAGEN signalling; ecm-receptor; KEGG: mmu04512
Col4a6: listed by CellChatDB v2, LIANA mouse consensus; COLLAGEN signalling; ecm-receptor; KEGG: mmu04512
Col6a1 (Collagen alpha-1(VI) chain): listed by CellChatDB v2, LIANA mouse consensus; COLLAGEN signalling; ecm-receptor; KEGG: mmu04512
Col6a2 (Collagen alpha-2(VI) chain): listed by CellChatDB v2, LIANA mouse consensus; COLLAGEN signalling; ecm-receptor; KEGG: mmu04512
Col6a3: listed by CellChatDB v2, LIANA mouse consensus; COLLAGEN signalling; ecm-receptor; KEGG: mmu04512
Col6a5 (Collagen alpha-5(VI) chain): listed by CellChatDB v2, LIANA mouse consensus; COLLAGEN signalling; ecm-receptor; KEGG: mmu04512
Col6a6 (Collagen alpha-6(VI) chain): listed by CellChatDB v2, LIANA mouse consensus; COLLAGEN signalling; ecm-receptor; KEGG: mmu04512
Col9a1 (Collagen alpha-1(IX) chain): listed by CellChatDB v2, LIANA mouse consensus; COLLAGEN signalling; ecm-receptor; KEGG: mmu04512
Col9a2 (Collagen alpha-2(IX) chain): listed by CellChatDB v2, LIANA mouse consensus; COLLAGEN signalling; ecm-receptor; KEGG: mmu04512
Col9a3: listed by CellChatDB v2, LIANA mouse consensus; COLLAGEN signalling; ecm-receptor; KEGG: mmu04512
Bsg (Basigin): listed by ConnectomeDB2025; inferred from the human pair; PMID 19350111
Calm2 (Calmodulin-2): listed by Cain 2020
Calm3 (Calmodulin-3): listed by Cain 2020
Col6a4 (Collagen alpha-4(VI) chain): listed by CellChatDB v2; COLLAGEN signalling; ecm-receptor; KEGG: mmu04512
Fstl5 (Follistatin-related protein 5): listed by LIANA mouse consensus
Il23a (Interleukin-23 subunit alpha): listed by LIANA mouse consensus
Sema3g (Semaphorin-3G): listed by LIANA mouse consensus

Receptor: Gp6
Protein name: Platelet glycoprotein VI